MNXR204669: reaction in the MetaNetX namespace

Reaction: NADH (MNXM10) + trans-3-cis-9-palmitoleoyl-[acyl-carrier protein] (MNXM1564103) = cis-hexadec-9-enoyl-[acyl-carrier protein] (n-C16:1) (MNXM1564011) + NAD(+) (MNXM8)
Not balanced or not checked.
Compounds:
- NADH (MNXM10; chebi:57945), C21H27N7O14P2, charge -2, SMILES NC(=O)C1=CN([C@@H]2O[C@H](COP(=O)([O-])OP(=O)([O-])OC[C@H]3O[C@@H](N4C=NC5=C4N=CN=C5N)[C@H](O)[C@@H]3O)[C@@H](O)[C@H]2O)C=CC1
- trans-3-cis-9-palmitoleoyl-[acyl-carrier protein] (MNXM1564103; vmhM:t3c9palmeACP), C27H47N2O8PS*, charge -1, SMILES [*]OP(=O)([O-])OCC(C)(C)C(O)C(=O)NCCC(=O)NCCSC(=O)CC=CCCCCC=CCCCCCC
- cis-hexadec-9-enoyl-[acyl-carrier protein] (n-C16:1) (MNXM1564011; vmhM:hdeACP), C27H49N2O8PS*, charge -1, SMILES [*]OP(=O)([O-])OCC(C)(C)C(O)C(=O)NCCC(=O)NCCSC(=O)CCCCCCCC=CCCCCCC
- NAD(+) (MNXM8; chebi:57540), C21H26N7O14P2, charge -1, SMILES NC(=O)C1=CC=C[N+]([C@@H]2O[C@H](COP(=O)([O-])OP(=O)([O-])OC[C@H]3O[C@@H](N4C=NC5=C4N=CN=C5N)[C@H](O)[C@@H]3O)[C@@H](O)[C@H]2O)=C1

The same reaction in each source database:
- VMH EAR161x: h + Nicotinamide adenine dinucleotide - reduced + trans-3-cis-9-palmitoleoyl-[acyl-carrier protein] => Nicotinamide adenine dinucleotide + cis-hexadec-9-enoyl-[acyl-carrier protein] (n-C16:1)
